Magi1 (MGI:MGI:1203522)
Organism: Mus musculus
Type: Gene Ontology causal activity model

Annotated activities:
- Magi1 has protein binding; input Amotl2 [PMID 16019084]
- Magi1 has protein binding [PMID 16019084]
- Magi1 has protein-macromolecule adaptor activity [PMID 16464232]
Other statements:
- Magi1 (located in cytoplasm) [PMID 9395497]
- Magi1 (located in membrane) [PMID 9395497]
- Magi1 (located in nucleus) [PMID 9395497]